SynGO synapse annotation of Slitrk3
GO-CAM causal activity model. Organism: Rattus norvegicus.
Rationale: SLITRK3 was enriched in PSD fractions up to PSDIII. 23/2/2018 Pim - Based on the known transmembrane topology of the protein, the "integral component of ... membrane" term was chosen.. Experimental description: Figure legend Fig. 1. Expression patterns of Slitrk proteins in rat brains.
Gene products: Slitrk3

Annotated activities:
1. activity of Slitrk3 [PMID 23345436]
   occurs in: postsynaptic density membrane (part of brain) [PMID 23345436]